# TPP regulon

Organism: Oceanobacillus iheyensis HTE831
Source: RegPrecise 3
Regulator type: RNA regulatory element
Size: 13 genes in 4 operons
Method: comparative genomics reconstruction; positions are relative to the first gene's start codon

Regulated operons:
- thiT. Element: AAGCCTGCAAGGGGA... at -211 (score 59.9). Genes: thiT (OB1371): Substrate-specific component ThiT of thiamin ECF transporter.
- thiW-tenA-thiD-thiM-thiE. Element: AAGCAACTACTAGGG... at -197 (score 79.8). Genes: thiW (OB0476): Substrate-specific component ThiW of predicted thiazole ECF transporter; tenA (OB0475): 4-amino-5-aminomethyl-2-methylpyrimidine hydrolase TenA; thiD (OB0474): Phosphomethylpyrimidine kinase (EC 2.7.4.7); thiM (OB0473): Hydroxyethylthiazole kinase (EC 2.7.1.50); thiE (OB0472): Thiamin-phosphate pyrophosphorylase (EC 2.5.1.3).
- ykoF-ykoE-ykoD-ykoC. Element: TCGTACGCACTAGGG... at -197 (score 80.6). Genes: ykoF (OB0806): Additional substrate-binding component of thiamin-regulated ECF transporter for HydroxyMethylPyrimidine; ykoE (OB0805): Substrate-specific component YkoE of thiamin-regulated ECF transporter for HydroxyMethylPyrimidine; ykoD (OB0804): Duplicated ATPase component YkoD of energizing module of thiamin-regulated ECF transporter for HydroxyMethylPyrimidine; ykoC (OB0803): Transmembrane component YkoC of energizing module of thiamin-regulated ECF transporter for HydroxyMethylPyrimidine.
- thiM-OB0642-tenA. Element: AAAAATCCACTAGGG... at -192 (score 86.1). Genes: thiM (OB0643): Hydroxyethylthiazole kinase (EC 2.7.1.50); OB0642: hypothetical protein; tenA (OB0641): 4-amino-5-aminomethyl-2-methylpyrimidine hydrolase TenA.

Biological process: Thiamine biosynthesis
Effector: Thiamine pyrophosphate
Regulator family: RF00059
Regulog: TPP - Bacillales
